Apobec3: innate immunity interactions
Curated in InnateDB. Organism: Mus musculus.

- Stat4 interacts with Apobec3 (transcriptional regulation; Apobec3 dna). chromatin immunoprecipitation array, CD4-positive helper T cell, PMID 19710469